Validated targets of C-MYC transcriptional repression
Source: NCI Pathway Interaction Database, through Pathway Commons. Organism: Homo sapiens.
Pathway Commons derived these pairs by rule from the database's reactions. Any PMIDs belong to those reactions, and may not test the pair.

Binary relations derived from the pathway's reactions:
BRCA1 controls expression of S100A7 [PMID 16288014].
CREB1 controls expression of CEBPD [PMID 17471507].
Each of DNMT3A, GFI1 controls expression of CDKN1A [PMID 10920185, 12384701, 12545156, 15616584, 20190815].
HDAC1 controls expression of CCND1 [PMID 9312026, 17881732].
HDAC3 controls expression of DDIT3 [PMID 15021909, 18483244]; ID2 [PMID 18483244].
Each of IRF8, SPI1 controls expression of SLC11A1 [PMID 15506972, 18045875].
MAX controls expression of ALDH9A1, CSDE1, GTF2H2, PTPA, SFXN3, TMEM126A, ZFP36L1 [PMID 12747840]; BCL2 [PMID 12695333, 16352593, 17082179]; CCL5, WNT5A [PMID 17159920]; CDKN1A [PMID 10920185, 12384701, 12545156, 15616584, 20190815]; CDKN1B [PMID 11313917, 18393360]; CDKN2B [PMID 11283613, 11283614, 11804592]; CEBPA [PMID 7556187, 12695333]; CEBPD [PMID 17471507]; CFLAR [PMID 15367674]; CLU, COL1A2, ITGA6, ITGB1, ITGB4, LGALS1 [PMID 16391002]; DDIT3 [PMID 15021909, 18483244]; DKK1, SFRP1 [PMID 17485441]; DNTT [PMID 7870572]; ERBB2 [PMID 1670896]; FTH1 [PMID 9924025]; GADD45A [PMID 9869632, 15021909]; HMGCS2 [PMID 16940161]; ID2 [PMID 17643117, 18483244]; MXD4 [PMID 12418961, 16167342]; MYC [PMID 2182320, 8972190, 14716294]; NDRG1 [PMID 18455888]; NDRG2 [PMID 17050536]; PDGFRB [PMID 11282029]; S100A7 [PMID 16288014]; TMEFF2 [PMID 12729735]; TSC2 [PMID 18056446].
MYC controls expression of ALDH9A1, CSDE1, GTF2H2, PTPA, SFXN3, TMEM126A, ZFP36L1 [PMID 12747840]; BCL2 [PMID 12695333, 16352593, 17082179, 23403638]; CCL5, WNT5A [PMID 17159920]; CDKN1A [PMID 7664346, 8242752, 8343963, 8988173, 10435630, 10920185 and 28 more]; CDKN1B [PMID 11313917, 18393360]; CDKN2B [PMID 11013220, 11283613, 11283614, 11804592, 15241418]; CEBPA [PMID 7556187, 12695333]; CEBPD [PMID 17471507]; CFLAR [PMID 15367674]; CLU, COL1A2, ITGA6, ITGB1, ITGB4, LGALS1 [PMID 16391002]; DDIT3 [PMID 15021909, 18483244, 30266318]; DKK1, SFRP1 [PMID 17485441]; DNTT [PMID 7870572]; ERBB2 [PMID 1670896]; FTH1 [PMID 9924025]; GADD45A [PMID 9869632, 15021909]; HMGCS2 [PMID 16940161]; ID2 [PMID 17643117, 18483244]; MXD4 [PMID 12418961, 16167342]; NDRG1 [PMID 18455888]; NDRG2 [PMID 17050536]; PDGFRB [PMID 11282029]; S100A7 [PMID 16288014]; TMEFF2 [PMID 12729735]; TSC2 [PMID 18056446].
Each of NFYA, NFYB, NFYC controls expression of PDGFRB [PMID 11282029].
RBL1 controls expression of MYC [PMID 1630819, 2182320, 3045126, 3677090, 8972190, 9671459 and 20 more].
Each of SMAD2, SMAD3, SMAD4 controls expression of CDKN2B [PMID 11013220, 11283613, 11283614, 11804592, 15241418, 16959612 and 1 more].
SP1 controls expression of CDKN2B [PMID 11013220, 11283613, 11283614, 11804592, 15241418, 18555778]; CEBPD [PMID 17471507]; HMGCS2 [PMID 16940161].
TBP controls expression of CEBPD [PMID 17471507]; S100A7 [PMID 16288014].
ZBTB17 controls expression of BCL2 [PMID 12695333, 16352593, 17082179]; CCL5 [PMID 17159920]; CCND1 [PMID 9312026, 17881732]; CDKN1A [PMID 10920185, 12384701, 12545156, 15616584, 20190815]; CDKN2B [PMID 11013220, 11283613, 11283614, 11804592, 15241418]; CEBPD [PMID 17471507]; CLU, COL1A2, ITGA6, ITGB1, ITGB4, LGALS1 [PMID 16391002]; DDIT3 [PMID 15021909, 18483244]; HMGCS2 [PMID 16940161]; MXD4 [PMID 12418961, 16167342]; NDRG2 [PMID 17050536]; SLC11A1 [PMID 15506972, 18045875].
Found in complexes with one another: MAX, MYC, SMAD2, SMAD4, ZBTB17 [PMID 8224841, 8425218, 9389648, 10199400, 10611234, 11752591 and 13 more].
Found in complexes with one another: DNMT3A, GFI1, MAX, MYC, ZBTB17 [PMID 15616584].
Found in complexes with one another: MAX, MYC, NFYA, NFYB, NFYC [PMID 14681455, 15243141].
Found in complexes with one another: MAX, MYC, SMAD3, SMAD4, ZBTB17 [PMID 9732876, 10220381, 10575014, 10942775, 11432852, 11752591 and 11 more].
Found in complexes with one another: MAX, MYC, TJP2, ZBTB17.
Found in complexes with one another: HDAC3, MAX, MYC.
Found in complexes with one another: EP300, ZBTB17.
Found in complexes with one another: IRF8, ZBTB17.
Found in complexes with one another: SMAD2, SMAD4, SP1 [PMID 11432852].
Found in complexes with one another: SMAD3, SP1 [PMID 11432852].

Genes (62): ALDH9A1, BCL2, BRCA1, CCL5, CCND1, CDKN1A, CDKN1B, CDKN2B, CEBPA, CEBPD, CFLAR, CLU, COL1A2, CREB1, CSDE1, DDIT3, DKK1, DNMT3A, DNTT, EP300, ERBB2, FTH1, GADD45A, GFI1, GTF2H2, HDAC1, HDAC3, HMGCS2, ID2, IRF8, ITGA6, ITGB1, ITGB4, LGALS1, MAX, MXD4, MYC, NDRG1, NDRG2, NFYA, NFYB, NFYC, PDGFRB, PTPA, RBL1, S100A7, SFRP1, SFXN3, SLC11A1, SMAD2, SMAD3, SMAD4, SP1, SPI1, TBP, TJP2, TMEFF2, TMEM126A, TSC2, WNT5A, ZBTB17, ZFP36L1